Organism: Podospora anserina (strain S / ATCC MYA-4624 / DSM 980 / FGSC 10383) (Pleurage anserina)

Member: Phosphatidylethanolamine N-methyltransferase, gene CHO2 (Pa_6_2600), UniProt B2B2N5, EC 2.1.1.17
  a 1,2-diacyl-sn-glycero-3-phosphoethanolamine + S-adenosyl-L-methionine = a 1,2-diacyl-sn-glycero-3-phospho-N-methylethanolamine + S-adenosyl-L-homocysteine + H(+) [RHEA:11164]
  Location: Endoplasmic reticulum membrane; Multi-pass membrane protein
  Function: Catalyzes the first step of the methylation pathway of phosphatidylcholine biosynthesis, the SAM-dependent methylation of phosphatidylethanolamine (PE) to phosphatidylmonomethylethanolamine (PMME).
  Evidence for the pathway: by sequence model

Pathway: phosphatidylcholine biosynthesis (phospholipid metabolism) in Podospora anserina (strain S / ATCC MYA-4624 / DSM 980 / FGSC 10383) (Pleurage anserina).
